MNXR111989: R08444

Reaction: mescaline = dopamine
Not balanced or not checked.

The same reaction in each source database:
- KEGG R08444: Dopamine <=> Mescaline
- ModelSEED rxn12090 (R08444): Dopamine = Mescaline
